Sodium Cyanide
Homo sapiens, Comparative Toxicogenomics Database, MeSH D012966

Interactions in context:
- Sodium Cyanide promotes the reaction [zomepirac glucuronide binds to ALB protein] (PMID 1981713)
- Sodium Cyanide inhibits the reaction [Glucose results in decreased activity of KCNH2 protein] (PMID 12531891)
- Sodium Cyanide inhibits the reaction [[MPO protein co-treated with Hydrogen Peroxide] results in increased oxidation of Albuterol] (PMID 19462961)
- Sodium Cyanide inhibits the reaction [[MPO protein co-treated with Hydrogen Peroxide] results in increased oxidation of Fenoterol] (PMID 19462961)

Effects on cell and tissue processes:
- Sodium Cyanide results in decreased oxidative phosphorylation, in HEK293 Cells (PMID 12531891)
- Sodium Cyanide inhibits the reaction [Glucose results in increased positive regulation of reactive oxygen species biosynthetic process], in HEK293 Cells (PMID 12531891)
